Candidate Homo sapiens genes, from OCR of the figure and alias matching: CDK2, CDK6, CDK4

Caption: G1 cell cycle control by the pRB pathway. Many cellular signaling events are intrinsically linked to G1 phase of the cell cycle, which is controlled by the RB pathway. Signaling to the RB pathway and thus G1 control by different cellular processes is achieved mainly through the regulation of cyclins and CDK inhibitors (CKIs). In mammalian cells, mitogenic signals first induce the synthesis of D-type cyclins, leading to activation of cyclin-D-dependent CDK4 and CDK6, and then induce E-type cyclins to activate CDK2. Cyclin-D–CDK4/6 and cyclin-E–CDK2 cooperatively phosphorylate RB-family proteins, derepressing E2F to allow transcription of E2F-target genes, thereby promoting the G1/S transition. The INK4 proteins specifically inhibit CDK4 and CDK6, whereas the p21 (CIP/KIP) family of CKIs inhibits multiple CDKs. Although the schematic illustration is based on mammalian cells, the regulation of both G1 cyclins and CDK inhibitors is evolutionarily conserved.
Paper: Signaling Pathways that Control Cell Proliferation. Robert J. Duronio, et al. Cold Spring Harb Perspect Biol. 2013 Mar;5(3):a008904. PMC3578363, Figure 1
Pathway figure: G1 cell cycle control by the pRB pathway
